Organism: Leptospira borgpetersenii serovar Hardjo-bovis (strain L550)

Sub-pathway: lipid IV(A) from (3R)-3-hydroxytetradecanoyl-[acyl-carrier-protein] and UDP-N-acetyl-alpha-D-glucosamine
Step 2 of 6: UDP-3-O-acyl-N-acetylglucosamine deacetylase, gene lpxC (LBL_1540), UniProt Q051J2, EC 3.5.1.108
  a UDP-3-O-[(3R)-3-hydroxyacyl]-N-acetyl-alpha-D-glucosamine + H2O = a UDP-3-O-[(3R)-3-hydroxyacyl]-alpha-D-glucosamine + acetate [RHEA:67816]
  Cofactors: Zn(2+)
  Function: Catalyzes the hydrolysis of UDP-3-O-myristoyl-N-acetylglucosamine to form UDP-3-O-myristoylglucosamine and acetate, the committed step in lipid A biosynthesis.
  Evidence for the pathway: by sequence model

Pathway: lipid IV(A) biosynthesis (glycolipid biosynthesis) in Leptospira borgpetersenii serovar Hardjo-bovis (strain L550).
